GSK-3B in Pancreatic Cancer: Spotlight on 9-ING-41, Its Therapeutic Potential and Immune Modulatory Properties
GSK-3β in Pancreatic Cancer: Spotlight on 9-ING-41, Its Therapeutic Potential and Immune Modulatory Properties. Robin Park, et al. Biology (Basel). 2021 Jul;10(7):610. PMC8301062, F2

Rationale for combining GSK-3β inhibitors with immunotherapy and chemotherapy. GSK-3β increases tumor expression of programmed death ligand-1 (PD-1) and lymphocyte activation gene-3 (LAG-3), both of which can be reversed with small molecule inhibition of GSK-3β. Furthermore, GSK-3β inhibition can prevent DNA damage response activation by chemotherapeutic agents such as gemcitabine by preventing the induction of the ATR/TopBP1 pathway. Such mechanisms support a rationale for combining GSK-3β small molecule inhibitors with chemotherapy and immunotherapy. Created with BioRender.com (accessed on 21 February 2021).

Possible Homo sapiens genes, matched automatically to the figure's text: GSK3B, LAG3, ATR
